mpeg1.2 (ZFIN:ZDB-GENE-050522-305)
GO-CAM causal activity model. Organism: Danio rerio.

Annotated activities:
- mpeg1.2 acts causally upstream of or within defense response to bacterium [PMID 25247677]
- mpeg1.2 has no recorded molecular function [GO_REF:0000015]